Copanlisib hydrochloride (USAN)
KEGG drug D10797

## Properties
* Formula: C23H28N8O4. 2HCl
* Exact mass: 552.1767
* Mol weight: 553.44

## Efficacy
* Antineoplastic, Phosphatidylinositol 3-kinase inhibitor

## Targets
* PIK3CA
* PIK3CD

## Pathways of the targets
* PI3K-Akt signaling pathway (hsa04151)
* Pathways in cancer (hsa05200)

## Metabolism
* Enzyme: CYP3A; CYP1A1

## Class
* Antineoplastic
* DG03139  PI3K inhibitor
* Metabolizing enzyme substrate
* DG01891  CYP1A1 substrate
* DG01633  CYP3A/CYP3A4 substrate

## Classification
* Anatomical Therapeutic Chemical (ATC) classification > L ANTINEOPLASTIC AND IMMUNOMODULATING AGENTS > L01 ANTINEOPLASTIC AGENTS > L01E PROTEIN KINASE INHIBITORS > L01EM Phosphatidylinositol-3-kinase (Pi3K) inhibitors > L01EM02 Copanlisib
* Drug groups > Antineoplastic > DG03139  PI3K inhibitor > DG01926  Copanlisib
* Drug groups > Metabolizing enzyme substrate > DG01891  CYP1A1 substrate > DG01926  Copanlisib
* Drug groups > Metabolizing enzyme substrate > DG01633  CYP3A/CYP3A4 substrate > DG01926  Copanlisib
* Target-based classification of drugs > Enzymes > Transferases (EC2) > Phosphotransferase > PIK3CA
* Target-based classification of drugs > Enzymes > Transferases (EC2) > Phosphotransferase > PIK3CD
* Drug metabolizing enzymes and transporters [br08309.html] > Drug metabolizing enzymes

## Comment
* ATC code: L01EM02
* Chemical structure group: DG01926

## Cross-references
* CAS: 1402152-13-9
* PubChem: 316933533
